Organism: Homo sapiens
Source: DisGeNet, disease

Members (16):
1. ASCC1, CDH13, CTHRC1, CXCL8, CYP26A1, GAST, HGF, MCL1, MSR1, NR1I2, PPARG, PTGS2, RELA, RPRM, SLC9A1, SST

Category: Barrett Esophagus